chordin-like protein 2
KEGG ortholog K17280
Symbol: CHRDL2

Functional classification:
  KEGG Orthology (KO) > Brite Hierarchies > Protein families: signaling and cellular processes > Exosome
  Exosome > Exosomal proteins > Exosomal proteins of breast milk

Genes in model organisms:
  Homo sapiens (human): CHRDL2
  Mus musculus (house mouse): Chrdl2
  Rattus norvegicus (rat): Chrdl2
  Danio rerio (zebrafish): chrdl2

References:
  Wu I and Moses MA. BNF-1, a novel gene encoding a putative extracellular matrix protein, is overexpressed in tumor tissues. Gene 311:105-10 (2003) PMID:12853144
